N-acetylglucosamine degradation I
Source: HumanCyc, through Pathway Commons. Organism: Homo sapiens.
The pairs below are inferred automatically from reactions and complexes. Any citations are for those, not for the pair itself.

Relations between its molecules:
AMDHD2 catalyses a step that precedes the step catalysed by GNPDA1, GNPDA2 [PMID 9438414, 9714720, 12616532, 12965206, 21073341, 22692205].
Each of ammonium, beta-D-fructofuranose 6-phosphate(2-), 2-ammonio-2-deoxy-D-glucopyranose 6-phosphate(1-) is consumed under control of GNPDA1, GNPDA2.
N-acetyl-D-glucosamine 6-phosphate(2-) is consumed under control of AMDHD2.
Each of ammonium, beta-D-fructofuranose 6-phosphate(2-) is used to produce 2-ammonio-2-deoxy-D-glucopyranose 6-phosphate(1-).
N-acetyl-D-glucosamine 6-phosphate(2-) is used to produce 2-ammonio-2-deoxy-D-glucopyranose 6-phosphate(1-), acetate.
2-ammonio-2-deoxy-D-glucopyranose 6-phosphate(1-) is used to produce ammonium, beta-D-fructofuranose 6-phosphate(2-).
AMDHD2 controls production of 2-ammonio-2-deoxy-D-glucopyranose 6-phosphate(1-), acetate.
Each of GNPDA1, GNPDA2 controls production of ammonium [PMID 9438414, 9714720, 12616532, 12965206]; beta-D-fructofuranose 6-phosphate(2-) [PMID 9438414, 12616532, 12965206]; 2-ammonio-2-deoxy-D-glucopyranose 6-phosphate(1-).
ammonium reacts with beta-D-fructofuranose 6-phosphate(2-).

Genes (3): AMDHD2, GNPDA1, GNPDA2
Small molecules (5): 2-ammonio-2-deoxy-D-glucopyranose 6-phosphate(1-); N-acetyl-D-glucosamine 6-phosphate(2-); acetate; ammonium; beta-D-fructofuranose 6-phosphate(2-)